Qu on cell cycle
Quercetin and Cancer Chemoprevention. Lara Gibellini, et al. Evid Based Complement Alternat Med. 2011;2011:591356. PMC3136711, F2

Effects of Qu on cell cycle. Qu is able to regulate cell cycle by directly binding several molecular targets and, depending on the cell type and tumor origin, it blocks the cell cycle at G2/M or at the G1/S transition. At the G1/S transition, Qu blocks cell-cycle progression through the up-regulation of p21 and p27 and p53. p21 exerts an inhibitory activity on several CDKs. In particular, p21 inhibits CDK2-cyclin E, with the consequent inhibition of CDK2-dependent phosphorylation of pRb and the sequestration of E2F1, thus inhibiting gene transcription induced by E2F1 and progression into and through S phase. p21 also inhibits CDK2-cyclin A and CDK1-cyclin B, which are essential for progression through S phase and G2, respectively. p27 exerts several effects on cell cycle, but only under certain conditions it can inhibit the complexes CDK4-cyclin D and CDK6-cyclin D. The tumor suppressor p53, once activated, can induce several different cellular responses, including growth arrest and apoptosis. Growth arrest is essentially elicited through the up-regulation of the genes that encode for inhibitors of cell-cycle progression, including p21 and p27. In different cellular models, Qu stabilizes p53 both at mRNA and protein levels. Apart from blocking cell growth through the direct action on key modulators of cell cycle, Qu is able to induce apoptosis via mitochondrial pathway: indeed, Qu can disrupt MMP, which in turn provokes the release of cytochrome c in the cytoplasm, a phenomenon that activates multiple caspases, such as caspase-3 and -7.

Text mining of the figure suggests these Homo sapiens genes: CDK2, CDK6, CDK4
Text mining of the figure suggests these Mus musculus genes: Cdk2, Cdk6, Cdk4
